# beta-Santalene
KEGG compound C09718
Also called: (-)-beta-Santalene

[Properties]
Formula: C15H24
Exact mass: 204.1878
Mol weight: 204.35

[Reactions]
trans,trans-Farnesyl diphosphate <=> beta-Santalene + Diphosphate (R10734, EC 4.2.3.83)

[Classification]
Phytochemical compounds > Terpenoids > Sesquiterpenoids (C15) > Bisabolanes

[Cross-references]
CAS: 511-59-1
PubChem: 11906
KNApSAcK: C00003181
NIKKAJI: J14.009K
